RYR2 (Homo sapiens): relations recorded in PhosphoSitePlus

RYR2 has its phosphorylation controlled by CAMK2A [PMID 10830164, 14514795, 14532276, 14715536, 16483256, 16709901 and 13 more]; PRKACA [PMID 10830164, 14514795, 14532276, 14715536, 16407108, 16483256 and 12 more].